Caption: 1, Identification of the question. A good model design defines the question to be answered by the model. Determining the desired resolution (microscopic to macroscopic) given the complexity of the biological system (molecular level to population level) of study will aid in outlining the scope of the model (range of question) and its boundary (field of study), which will determine the parameters of inputs and outputs of the model. 2, Model building. To build a model, a physiologically or pathologically relevant system should be tailored to make the resolution of observation match the scope of the study. The driving factors of the system, which is consistent with the parameters in the identified question, should be able to be manipulated under experimentation. The system should produce a relevant and useful readout that properly addresses the endpoints of study. 3, Model testing. Testing of the model involves adjusting the parameters of the driving factors as input and generation of outputs that allow evaluation for comparison of real system. The study design should emphasize the importance of a well defined and controlled operation, ensuring statistical power for meaningful conclusions. 4, Outcome evaluation. The endpoint of the study should be compatible with that of the real system, allowing comparison between the two systems at translatable bases. The translation of modeling results to clinical outcomes depends on the resolution of the model: the high-resolution modeling (e.g. signaling pathway) allows more straightforward application of the results to clinics, while low-resolution (e.g. pathophysiological phenotypes) modeling results require consideration of genetic background and scaling. 5, Model improvement. Continual assessment should appraise the system for improvement and modifications, and the endpoints should be critiqued and evaluated within the context of the real biological system. This can inform the next test run and guide design improvements. A well-designed model can bridge the gap to translational studies and inform their design, with similar feedback from clinical studies informing the next model improvement. This interplay can advance fundamental knowledge and clinical therapies.
Paper: Concepts in Cancer Modeling: A Brief History. Renee M. Thomas, et al. Cancer Res. ;76(20):5921-5925. PMC5117812, F1
Pathway figure: Concepts in Cancer Modeling: A Brief History
